GOLGA6L10 (Homo sapiens): relations recorded in Comparative Toxicogenomics Database

GOLGA6L10 is affected by cadmium atom [PMID 24376830]; sodium arsenite [PMID 34032870].